aflatoxin biosynthesis (BRENDA pathway; reactions matched in BKMS-react)

- demethylsterigmatocystin 6-O-methyltransferase (EC 2.1.1.109): S-adenosyl-L-methionine + 6-demethylsterigmatocystin = S-adenosyl-L-homocysteine + sterigmatocystin + H+
   note: natural substrates
   ids: KEGG R03112; MetaCyc 2.1.1.109-RXN; BRENDA BR43868
- sterigmatocystin 8-O-methyltransferase (EC 2.1.1.110): S-adenosyl-L-methionine + sterigmatocystin = S-adenosyl-L-homocysteine + 8-O-methylsterigmatocystin
   note: natural substrates
   ids: KEGG R03111; MetaCyc 2.1.1.110-RXN; BRENDA BR43870
- sterigmatocystin 8-O-methyltransferase (EC 2.1.1.110): S-adenosyl-L-methionine + dihydrosterigmatocystin = S-adenosyl-L-homocysteine + 8-O-methyldihydrosterigmatocystin
   note: natural substrates
   ids: MetaCyc RXN-9501; BRENDA BR50532
- demethylsterigmatocystin 6-O-methyltransferase (EC 2.1.1.109): S-adenosyl-L-methionine + dihydrodemethylsterigmatocystin = S-adenosyl-L-homocysteine + dihydrosterigmatocystin
   note: natural substrates
   ids: MetaCyc RXN-9500; BRENDA BS319593
- noranthrone synthase (EC 2.3.1.221): 7 malonyl-CoA + hexanoyl-[acyl-carrier protein] = 7 CoA + norsolorinic acid anthrone + [acyl-carrier protein] + 7 CO2 + 2 H2O
   note: natural substrates, generic, protein
   ids: MetaCyc RXN-9479; BRENDA BR50415
- norsolorinic acid ketoreductase (EC 1.1.1.349); norsolorinate ketoreductase (EC 1.1.1.B25): (1'S)-averantin + NADP+ = norsolorinic acid + NADPH + H+
   note: natural substrates
   ids: MetaCyc RXN-9480; BRENDA BR50499
- averantin hydroxylase (EC 1.14.14.116): (1'S)-averantin + [reduced NADPH-hemoprotein reductase] + O2 = (1'S,5'S)-5'-hydroxyaverantin + [oxidized NADPH-hemoprotein reductase] + H2O
   note: natural substrates, generic, protein
   ids: BRENDA BR50521
- averantin hydroxylase (EC 1.14.14.116): (1'S)-averantin + [reduced NADPH-hemoprotein reductase] + O2 = (1'S,5'R)-5'-hydroxyaverantin + [oxidized NADPH-hemoprotein reductase] + H2O
   note: natural substrates, generic, protein
   ids: BRENDA BR50522
- 5'-hydroxyaverantin dehydrogenase (EC 1.1.1.352): (1'S,5'S)-hydroxyaverantin + NAD+ = 5'-oxoaverantin + NADH + H+
   note: natural substrates
   ids: MetaCyc RXN-9483; BRENDA BR50502
- 5'-hydroxyaverantin dehydrogenase (EC 1.1.1.352): (1'S,5'R)-hydroxyaverantin + NAD+ = 5'-oxoaverantin + NADH + H+
   note: natural substrates
   ids: MetaCyc RXN-9484; BRENDA BR50503
- versiconal hemiacetal acetate reductase (EC 1.1.1.353): versiconol acetate + NADP+ = versiconal hemiacetal acetate + NADPH + H+
   note: natural substrates
   ids: MetaCyc RXN-9490; BRENDA BR50505
- versiconal hemiacetal acetate esterase (EC 3.1.1.94): versiconol acetate + H2O = versiconol + acetate
   note: natural substrates
   ids: MetaCyc RXN-9493; BRENDA BR50546
- versiconal hemiacetal acetate reductase (EC 1.1.1.353): versicolorone + NADP+ = 1'-hydroxyversicolorone + NADPH + H+
   note: natural substrates
   ids: MetaCyc RXN-9489; BRENDA BR50504
- aflatoxin B synthase (EC 1.14.14.117): 8-O-methylsterigmatocystin + 2 [reduced NADPH-hemoprotein reductase] + 2 O2 = aflatoxin B1 + 2 [oxidized NADPH-hemoprotein reductase] + H2O + methanol + CO2
   note: natural substrates, generic, protein
   ids: BRENDA BR50523
- aflatoxin B synthase (EC 1.14.14.117): 8-O-methyldihydrosterigmatocystin + 2 [reduced NADPH-hemoprotein reductase] + 2 O2 = aflatoxin B2 + 2 [oxidized NADPH-hemoprotein reductase] + H2O + methanol + CO2
   note: natural substrates, generic, protein
   ids: BRENDA BR50524
- noranthrone monooxygenase (EC 1.13.12.20): norsolorinic acid anthrone + O2 = norsolorinic acid + H2O
   note: natural substrates
   ids: MetaCyc RXN-11624; BRENDA BR50371
- 5'-oxoaverantin cyclase (EC 4.2.1.142): 5'-oxoaverantin = (1'S,5'S)-averufin + H2O
   note: natural substrates
   ids: MetaCyc RXN-9485; BRENDA BR50550
- versiconal hemiacetal acetate esterase (EC 3.1.1.94): versiconal hemiacetal acetate + H2O = versiconal + acetate
   note: natural substrates
   ids: MetaCyc RXN-9488; BRENDA BR50545
- versiconal hemiacetal acetate reductase (EC 1.1.1.353): versiconol + NADP+ = versiconal + NADPH + H+
   note: natural substrates
   ids: MetaCyc RXN-9491; BRENDA BR50506
- versicolorin B synthase (EC 4.2.1.143): versiconal = versicolorin B + H2O
   note: natural substrates
   ids: MetaCyc RXN-9494; BRENDA BR50551,BS424365,BS424366
Gene names in square brackets are Swiss-Prot proteins with that EC number.